 H-NS DNA-binding transcriptional dual regulator (DNA-binding protein H-NS, hns, UniProt P0ACF8)

Organism: Escherichia coli K-12

Reactions it takes part in
 H-NS DNA-binding transcriptional dual regulator =>  H-NS DNA-binding transcriptional dual regulator

Regulation
 H-NS DNA-binding transcriptional dual regulator inhibits (-) Promoter
 H-NS DNA-binding transcriptional dual regulator activates (+) Promoter

Function
A DNA-binding protein implicated in transcriptional repression (silencing) as well as in bacterial chromosome organization. H-NS binds tightly to AT-rich dsDNA, increases its thermal stability and inhibits transcription. Also binds to ssDNA and RNA but with a much lower affinity. H-NS has possible histone-like function. May be a global transcriptional regulator through its ability to bind to curved DNA sequences, which are found in regions upstream of a certain subset of promoters. Plays a role in the thermal control of pili and adhesive curli fimbriae production, by inducing transcription of csgD. Represses the CRISPR-cas promoters, permits only weak transcription of the crRNA precursor; its role is antagonized by LeuO. Subject to transcriptional auto-repression. Binds preferentially to the upstream region of its own gene recognizing two segments of DNA on both sides of a bend centered around -150.